Reaction: L-proline + ATP + a tRNAPro = diphosphate + AMP + L-Prolyl-tRNA(Pro)
Not balanced or not checked.
Compounds:
- L-proline (MNXM114; chebi:60039), C5H9NO2, charge 0, SMILES O=C([O-])[C@@H]1CCC[NH2+]1
- ATP (MNXM3; chebi:30616), C10H12N5O13P3, charge -4, SMILES NC1=NC=NC2=C1N=CN2[C@@H]1O[C@H](COP(=O)([O-])OP(=O)([O-])OP(=O)([O-])[O-])[C@@H](O)[C@H]1O
- a tRNAPro (MNXM90667; metacycM:PRO-tRNAs), C28H34N11O21P3*, charge -3, SMILES [*]OP(=O)([O-])OC[C@H]1O[C@@H](N2C=CC(N)=NC2=O)[C@H](O)[C@@H]1OP(=O)([O-])OC[C@H]1O[C@@H](N2C=CC(N)=NC2=O)[C@H](O)[C@@H]1OP(=O)([O-])OC[C@H]1O[C@@H](N2C=NC3=C(N)N=CN=C32)[C@H](O)[C@@H]1O
- diphosphate (MNXM11; chebi:33019), HO7P2, charge -3, SMILES [H]OP(=O)([O-])OP(=O)([O-])[O-]
- AMP (MNXM728294; chebi:456215), C10H12N5O7P, charge -2, SMILES NC1=NC=NC2=C1N=CN2[C@@H]1O[C@H](COP(=O)([O-])[O-])[C@@H](O)[C@H]1O
- L-Prolyl-tRNA(Pro) (MNXM732981; keggC:C02702), C20H32NO17P2*3, charge 0, SMILES [*][C@@H]1O[C@H](COP(=O)(O)O[C@H]2[C@@H](O)[C@H]([*])O[C@@H]2COP(=O)(O)O[C@H]2[C@@H](O)[C@H]([*])O[C@@H]2CO)[C@@H](OC(=O)[C@@H]2CCCN2)[C@H]1O

The same reaction in each source database:
- KEGG: ATP + L-Proline + tRNA(Pro) <=> AMP + Diphosphate + L-Prolyl-tRNA(Pro)

Names: L-proline:tRNA(Pro) ligase (AMP-forming); proline--tRNA ligase
EC numbers: 6.1.1.15 (proline--tRNA ligase)
Source identifiers: KEGG R03661
MetaNetX MNXR146135
